(R)-mevalonate biosynthesis in Fusarium fujikuroi (Bakanae and foot rot disease fungus) (Gibberella fujikuroi)

Class: Metabolic intermediate biosynthesis

Sub-pathway: (R)-mevalonate from acetyl-CoA
Step 3 of 3: 3-hydroxy-3-methylglutaryl-coenzyme A reductase, gene HMGR, UniProt P0CT44, EC 1.1.1.34
  (R)-mevalonate + 2 NADP(+) + CoA = (3S)-3-hydroxy-3-methylglutaryl-CoA + 2 NADPH + 2 H(+) [RHEA:15989]
  Location: Endoplasmic reticulum membrane; Multi-pass membrane protein
  Evidence for the pathway: by similarity
